Ligand: ONO-7579
Type: synthetic organic

Targets:
1. neurotrophic receptor tyrosine kinase 1 (inhibitor, inhibition; PMID 32217770)
2. neurotrophic receptor tyrosine kinase 2 (inhibitor, inhibition; PMID 32217770)
3. neurotrophic receptor tyrosine kinase 3 (inhibitor, inhibition; PMID 32217770)